chlorophyll cycle

Organism: Arabidopsis thaliana
Source: AraCyc 15.0

Steps:
1. chlorophyll a + diphosphate <=> H+ + chlorophyllide a + phytyl diphosphate (EC 2.5.1.62; RXN1F-66)
   enzyme: chlorophyll synthetase, encoded by G4 (AT3G51820.1); evidence: experimental
   follows step 6
2. chlorophyllide a + oxygen + NADPH + H+ => 71-hydroxychlorophyllide a + H2O + NADP+ (EC 1.13.12.14; RXN-7676)
   enzyme: chlorophyllide a oxygenase, encoded by CAO (AT1G44446.1); evidence: experimental, PMID 10468639, 10758481
   enzyme: chlorophyllide-a monooxygenase, encoded by AT5G04900.1; evidence: computational
3. 71-hydroxychlorophyllide a + oxygen + NADPH + H+ => chlorophyllide b + 2 H2O + NADP+ (EC 1.13.12.14; RXN-7677)
   enzyme: chlorophyllide b reductase, encoded by AT5G04900.1; evidence: experimental, PMID 19403948
   enzyme: chlorophyllide a oxygenase, encoded by CAO (AT1G44446.1); evidence: experimental, PMID 10468639, 10758481
4. chlorophyllide b + phytyl diphosphate + 2 H+ => chlorophyll b + diphosphate (EC 2.5.1.62; RXN-7674)
   enzyme: chlorophyll synthetase, encoded by G4 (AT3G51820.1); evidence: experimental
5. chlorophyll b + NAD(P)H => 71-hydroxychlorophyll a + NAD(P)+ (EC 1.1.1.294; RXN-7678)
   enzyme: chlorophyll b reductase, encoded by AT5G04900.1, AT4G13250.1; evidence: experimental, PMID 19403948
6. 71-hydroxychlorophyll a + 2 reduced ferredoxin [iron-sulfur] cluster + 2 H+ => chlorophyll a + 2 oxidized ferredoxin [iron-sulfur] cluster + H2O (EC 1.17.7.2; RXN-7679)
   enzyme: AT1G04620.1, encoded by AT1G04620.1; evidence: computational
   enzyme: 71-hydroxychlorophyll a reductase, encoded by HCAR (AT1G04620); located in chloroplast; evidence: experimental, PMID 21934147. Note: This reaction may be irreversible in the chloroplasts. HCAR can also accept 71-hydroxychlorophyllide a as a substrate in vitro but this is not expected to be a major substrate in the chloroplast.

Genes (6): G4, CH1, NOL, NYC1, HCAR, FdC1

Identifier: PWY-5068
Synonyms: chlorophyll b biosynthesis
Pathway class: Chlorophyll a Biosynthesis
Linked pathways: phytyl diphosphate -> phytyl diphosphate biosynthesis; chlorophyllide a -> 3,8-divinyl-chlorophyllide a biosynthesis I (aerobic, light-dependent)
Evidence: experimental
References: PMID 8576141, 12223596, 16228557

Summary:
General Information: Chlorophyll a (Chla) and chlorophyll b (Chlb) are the light harvesting pigments that function to capture photons and transfer them to the reaction centers. Chla and Chlb share the same structure except for the side chain at C-7 which is a methyl group in Chla and a formyl group in Chlb. Whereas the biosynthesis of Chla has been widely reported (see chlorophyll a biosynthesis I and chlorophyll a biosynthesis II), that of Chlb has been more elusive. Although it has long been known that Chla appears before Chlb when chlorophyll synthesis begins, little was known of the formation of the formyl group of Chlb. The discovery of the chlorophyllide a oxidase (CAO) showed that this enzyme was sufficient for the transition of a- to b-type chlorophyll pigments [PMID 10758481, 10468639]. The subsequent reduction of Chlb, back to Chla (and its hydrolysis to chlorophyllide a) suggested the existence of a cyclic pathway for chlorophylls interconversion [PMID 8576141, 16228557].
